Pathway figure: Key metabolic pathway at different salinity, with colors indicating the log2Fold Change values (14 PPT_vs_0 PPT/28 PPT_vs_14 PPT)
Paper: Multi-omics analysis reveals key regulatory defense pathways in Ruppia sinensis in response to water salinity fluctuations. Yang Zou, et al. BMC Plant Biol. 2025;25(NA). PMC11809035, F6

Caption: Regulation of key metabolic pathway at different salinity, with colors indicating the log2Fold Change values (14 PPT_vs_0 PPT/28 PPT_vs_14 PPT). Each box represents the expression differences of related genes under varying salt treatments, with red denoting upregulated and green indicating downregulated genes. Metabolites marked in blue font represent those detected by metabolomic sequencing in this study
